Organism: Homo sapiens

Regulation collected from pathway and interaction resources:
- ETS1 (Protein C-ets-1) induces transcription of [this gene product] [ExTRI, NTNU.Curated, PAZAR, TRRUST, DoRothEA confidence D; PMID 21445343, 23117818, 24280132]
- AR (Androgen receptor) regulates transcription of [this gene product] [HTRIdb; PMID 20610535]
- ELK1 (ETS domain-containing protein Elk-1) induces transcription of [this gene product] [ExTRI, NTNU.Curated; PMID 23117818]
- FOXP3 (Forkhead box protein P3) regulates transcription of [this gene product] [HTRIdb; PMID 20554955]
- Small molecules without a cited paper, each acts on [this gene product]: 60953 [CancerDrugsDB]

Intercellular roles and location: cell surface, intracellular, plasma membrane, plasma membrane transmembrane, transmembrane

Target: TMEM131L
Identifier: A2VDJ0
Protein name: Transmembrane protein 131-like